Tetrachloroethylene
Mus musculus, Comparative Toxicogenomics Database, MeSH D013750

Tetrachloroethylene results in decreased expression of mRNA:
- Abca2, Abca7, Abcc6, Abhd17a, Actb, Adh1, Adh7, Adrb2, Akirin2, Akr1a1, Akr1cl, Alg3, Alkal2, Ampd2, Ankrd54, Ankrd55, Ankrd9, Antkmt, Anxa13, Ap2s1, Apoc1, Apoc3, Aprt, Arf5, Arfip2, Arhgap26, Arl3, Arsg, Asb2, Aspdh, Ass1, Atp5f1d, Atp5mc1, Avpi1, Bax, Bcl2l15, Bcl3, Bcl7c, Bdh1, Bola1, Bola2, Borcs8, Bud23, C2cd4d, Calml4, Calr, Capn8, Ca14, Carmil1, Cars2, Cbs, Ccdc124, Ccdc134, Ccl28, Cd4, Cdk2ap2, Cdk5rap3, Cdr1, Cela1, Celsr1, Cenpx, Ces1f, Cib1, Cib2, Cideb, Cldn3, Cldn9, Clic3, Clpp, Col27a1, Col5a3, Col6a6, Cope, Cox14, Cox5b, Cox6a1, Cox8a, Ctu2, Ctxn3, Cyb5a, Cyp11a1, Cyp11b1, Cyp1a2, Cyp2u1, Dad1, Dalrd3, Dcst1, Ddx49, Defb29, Depdc1b, Dexi, Dhrsx, Dnajb11, Dnase1l3, Dnm2, Dnph1, Dock6, Dpm3, Dus3l, Dut, Dvl1, E2f2, Echdc2, Edf1, Elavl1, Elob, Elovl3, Emc9, Eme2, Endog, Entpd8, Entrep2, Erdr1x, Eri2, Erich4, Erp29, Esrra, Ethe1, Exosc4, F11, Fam222a, Fam25a, Fastk, Fat2, Fbf1, Fbxo25, Fdxr, Fez1, Fkbp11, Fkbp1a, Fkbp1b, Fkbp2, Fmc1, Fmo5, Fndc4, Fras1, Frzb, Fuz, Gadd45gip1, Gale, Gamt, Gcat, Ggct, Gmppa, Gmppb, Golt1b, Gpaa1, Grk5, Gstm6, Gstp3 (PMID 28973375)
- Gtf2f1, H1f10, H2aj, Hapln1, Hapln4, Hcn3, Hcrtr2, Hdgfl2, Hdhd3, Hes6, Hexim1, Hsd17b8, Hsd3b1, Hsf1, Hsf2bp, Hspbp1, Id3, Ido2, Idua, Ifi35, Igfals, Ihh, Ikbke, Il5ra, Iscu, Isg15, Isg20, Jmjd8, Kcp, Keg1, Khk, Kif20b, Krtcap2, Lag3, Lama3, Lamtor2, Lamtor4, Leap2, Lect2, Leng1, Lhpp, Lifr, Lipo1, Lmnb2, Lypla2, Map3k10, Mas1, Masp2, Med14, Med24, Med29, Mesp1, Metrn, Mettl26, Slc33a2, Slc60a2c, Mief2, Mif, Miox, Mir7085, Mmab, Mon1a, Mpnd, Mpped1, Mri1, Mrpl23, Mrpl38, Mrpl4, Mrps11, Mrps34, Mtrex, Mvb12a, Mvk, Mydgf, Myh7b, Myom3, Naa10, Naa80, Nans, Nat10, Nat8, Nat8f3, Nat8f5, Nbeal2, Ndufa11, Ndufa13, Ndufa2, Ndufaf3, Ndufb7, Ndufs7, Neb, Nhej1, Nhp2, Nme1, Nme2, Nol12, Npas2, Npm3, Nr2f6, Nt5c, Nt5m, Nudt1, Nudt22, Nudt8, Nxpe3, Oat, Obp2a, Odc1, Ogfod2, Olig1, Or51ab3, Otop3, Parp3, Paxx, Pde6g, Pdilt, Per2, Pgm3, Pgp, Pidd1, Pitx3, Pkdcc, Polr2l, Pop5, Ppard, Ppdpf, Ppp1r14a, Ppp1r1b, Ppp1r35, Praf2, Prdx5, Proz, Prss53, Ptgds, Ptges, Ptms, Pvalb, Pyroxd2, Rabac1, Rabggta, Rbm42, Rbsn, Rccd1, Rdh5, Rex1bd, Rflna, Rfng, Rgl3, Rhbdl1, Ring1 (PMID 28973375)
- Rnase12, Rnaseh2c, Rnf180, Rnls, Rpp25l, Rps6kb2, Rsph9, Rundc3a, Safb2, Sav1, Scaf1, Scand1, Scnn1a, Scrn2, Scx, Sec13, Sec14l3, Sec61b, Selenbp2, Serpina12, Serpinf2, Sf3a2, Sf3b5, Sft2d1, Shroom1, Sil1, Six5, Slc12a5, Slc13a2, Slc17a9, Slc22a7, Slc25a45, Slc27a3, Slc30a10, Slc33a1, Slc34a2, Slc35b1, Slc46a3, Slc4a3, Slc7a13, Slco1a1, Slco3a1, Slx9, Smarcd1, Smcp, Smdt1, Smlr1, Snord104, Snx22, Snx31, Sorcs1, Sox17, Sp5, Spc24, Speer4d, Spink6, Sppl2b, Spry3, Srd5a2, Srm, Srrt, Sucnr1, Sult5a1, Syvn1, Szt2, Taf10, Tbcb, Tbx10, Tcaim, Tepsin, Tfpt, Them5, Thrsp, Timm10b, Timm13, Timp3, Tkfc, Tle2, Tm4sf4, Tmem150a, Tmem160, Tmem176b, Tmem214, Tmem238, Tmem45b, Tmem86a, Tmem86b, Tmprss9, Tnrc18, Tpgs1, Trappc6a, Trir, Trps1, Tsc22d1, Tsen54, Tstd2, Ttc36, Tuba1a, Tuba1c, Tuba4a, Tubb2a, Tubb2b, Tubg1, Txn2, Uba5, Ubc, Ube2s, Ugt2b37, Ugt2b38, Uqcc2, Uqcr11, Uqcrq, Usp9y, Vwa1, Wdr4, Wdr54, Wdr62, Wdr83, Wdr91, Whamm, Zbtb17, Zfp523, Zfp865, Znhit1, Znhit2, Znrd2 (PMID 28973375)

Tetrachloroethylene results in increased expression of mRNA:
- Abca1, Abca5, Abca6, Abcb1a, Abcb1b, Abcc12, Abcd2, Abcd3, Abcg5, Acaa1a, Acaa1b, Acaa2, Acadl, Acadm, Acnat1, Acnat2, Acot1, Acot12, Acot2, Acot3, Acot4, Acot5, Acsf2, Acsl1, Acsl5, Adamts6, Adck2, Adgre1, Adm2, Adora2b, Gpat3, Aig1, Aimp1, Akap7, Akap9, Aldh1a1, Aldh1a7, Aldh3a2, Alpl, Angptl3, Angptl4, Arap2, Areg, Arhgap19, Arhgap5, Arhgap6, Arhgef26, Armc12, Asns, Atp6v0d2, Avl9, Bach1, Bche, Bmp5, Bmp6, Bmpr2, Bnip3, Btg2, Cbr1, Cbx2, Cbx7, Ccne2, Ccng2, Cd300ld3, Cd36, Cdc40, Ceacam20, Cerkl, Cers6, Ces1g, Chac1, Chfr, Ciart, Cib3, Clec7a, Cln6, Colec10, Coro6, Cpd, Cpeb2, Cplx3, Cpt1a, Crat, Creb3l3, Crebrf, Creg1, Crot, Cry2, Crybg1, Csrnp1, Ctdsp2, Ctsc, Ctse, Ctsf, Cyp17a1, Cyp27a1, Cyp27b1, Cyp2a4, Cyp2a5, Cyp2c23, Cyp2c39, Cyp3a13, Cyp4a14, Cyp4a31, Cyp4a32, Cyp4f13, Dact2, Dcaf6, Dcn, Decr1, Decr2, Defb1, Dennd4a, Dennd4c, Dhrs3, Dipk1a, Dpys, Dsc2, Dtnbp1, Ech1, Eci1, Eci2, Eci3, Eef1a1, Eef1akmt3, Eef2, Efcab5, Ehhadh, Eif2a, Eif2s2, Eif4ebp1, Elovl5, Emp2, Enpp1, Epc2, Epha3, Epop, Erbb3, Esm1, Esrrb, Etv1, Extl1, F2rl1, Fabp1, Fam13a, Fam13b, Fbf1, Fbp2, Fbxo21, Fbxo31 (PMID 28973375)
- Fbxo32, Fgf21, Fkbp5, Flvcr2, Fmo2, Fnip1, Fosl2, Fut1, G0s2, Gal3st1, Galnt15, Gars1, Gem, Glt1d1, Gpam, Gpnmb, Gpr156, Gpx2, Gramd2b, Grpel2, Gsta3, Gsto1, Gstp3, Gstt2, Hacd4, Hacl1, Havcr1, Heca, Hmgcs2, Hpd, Hsd17b11, Hsd17b13, Hspa9, Hycc2, Hykk, Iars1, Id3, Ifngr2, Igfbp1, Il1rn, Il6ra, Insig1, Insr, Ipmk, Ipo5, Ireb2, Irf2, Irs2, Itga2, Itga4, Itpka, Josd1, Kctd12, Kdm7a, Kdsr, Khnyn, Kiz, Klf10, Klf11, Klf13, Klf6, Klf9, Klhl24, Large1, Lars1, Lgals4, Limch1, Lims2, Lpar2, Lpcat3, Lpin1, Lpin2, Lrat, Lrrc15, Lrrc24, Lum, Lyve1, Maff, Map3k5, Marchf7, Mat1a, Mgst1, Mia3, Mindy2, Mir7020, Mmd, Mnt, Mospd2, Mreg, Mt1, Mt2, Mthfd2, Mycl, N4bp2l1, Nedd1, Nek5, Niban1, Nid1, Nipal1, Nkain1, Nlrp12, Nop53, Nox4, Nqo1, Nr1d2, Nr2c2, Nrg1, Ocln, Oplah, P2ry2, P3h2, Pabpc4, Pck2, Pctp, Pde4d, Pdgfc, Pdk4, Peli3, Pex11a, Pfkp, Phgdh, Pitrm1, Pkdrej, Plekhm2, Plin2, Pnpla7, Pnpla8, Ppp1r15a, Ppp2r2d, Ppp2r5a, Prelid2, Prkca, Prrg4, Psat1, Psmc6, Nectin1, Qki, Qpct, Qser1, Rab30, Rab9, Rad51b, Ralgapa2, Rarb, Rassf3, Rb1cc1, Rc3h1, Rcl1, Rdh16, Reep6 (PMID 28973375)
- Retreg1, Retsat, Rgs16, Rgs5, Rhoq, Rmnd5a, Rnf186, Rpl22l1, Rtn4rl2, Saa4, Samd8, Sars1, Scarb2, Sema5b, Sesn2, Sgk2, Sirpa, Slc16a5, Slc16a7, Slc22a5, Slc25a20, Slc25a30, Slc25a33, Slc25a34, Slc25a36, Slc25a42, Slc27a1, Slc27a2, Slc35g1, Slc38a3, Slc3a2, Slc6a21, Slc6a4, Slc6a9, Slco2b1, Slmap, Smad9, Smim13, Smpdl3a, Sp1, Spon2, Spred1, Srxn1, Stc2, Strbp, Sult1d1, Tab2, Tab3, Tacc2, Tars3, Tbc1d15, Tbc1d9, Tbl1xr1, Tcp11l2, Tfap4, Tgoln1, Them6, Themis, Tlcd4, Tlr13, Tlr8, Tmc7, Tmed5, Tmem106b, Tmem97, Tmem98, Tmtc2, Tns2, Top2b, Tox, Trdn, Trib3, Ttc3, Ttpa, Txnip, Ubd, Ubxn7, Ucp2, Ugt1a2, Unc79, Unc93a, Vcam1, Vmn1r54, Vnn1, Vnn3, Wdr91, Wee1, Yars1, Zbtb16, Zdhhc20, Zfas1, Zfp36l2, Zfp704, Zfp867, Zfp871, Zwint (PMID 28973375)
- Acox1, Cyp4a10 (PMID 28572074)

Tetrachloroethylene results in increased expression of protein:
- Havcr1 (PMID 31246107)
- Nherf1 (PMID 22434383)

Tetrachloroethylene metabolite results in increased activity of protein:
- Ppara (PMID 10581215)

Interactions in context:
- CYP2E1 gene mutant form results in decreased susceptibility to Tetrachloroethylene (PMID 29897530)

Effects on cell and tissue processes:
- Tetrachloroethylene results in decreased triglyceride biosynthetic process, in Serum (PMID 28572074)
- Tetrachloroethylene results in increased triglyceride biosynthetic process, in Liver (PMID 28572074)
